Possible Homo sapiens genes, matched automatically to the figure's text: AIR, ATM, ATF1, GTS, MDC1, SHE

Caption: Inhibition of the BRCA1 DNA damage response pathway indicated by a down modulation (green; up-modulation is indicated in red) of atm, brip1, cdkn1a, e2f3, fancd2, fancl, mdc1, rad51, and rpa1 in male X. maculatus skin exposed to 4,100 K FL. Down modulation of BRCA1 leads to inhibition of DNA repair and cell cycle arrest at the G1/S phase transition.
Paper: Exposure to 4,100 K Fluorescent Light Elicits Sex Specific Transcriptional Responses in Xiphophorus maculatus Skin. William T. Boswell, et al. Comp Biochem Physiol C Toxicol Pharmacol. ;208:96-104. PMC5876067, F2
Pathway figure: Inhibition of the BRCA1 DNA damage response pathway indicated by a down modulation (green; up-modulation is indicated in red) of atm, brip1, cdkn1a, e2f3, fancd2, fancl, mdc1, rad51, and rpa1 in male X
